Reaction catalysed:
- histamine + O2 + H2O = imidazole-4-acetaldehyde + H2O2 + NH4(+)
Rhea reactions: histamine + O2 + H2O = imidazole-4-acetaldehyde + H2O2 + NH4(+) (RHEA:25625)
Cofactors recorded on its proteins: L-topaquinone residue (8), Ca(2+) (5), Cu cation (4), Zn(2+) (4), Mn(2+) (4), Cu(2+) (4)
Pathways recorded on its proteins:
- Amine and polyamine degradation; putrescine degradation (1)
- Amine and polyamine degradation (1)

Swiss-Prot proteins (8 in 7 organisms):
- Arthrobacter globiformis: Q59118
- Aspergillus niger: AO-I (Q12556)
- Heliotropium indicum (Indian heliotrope): AO2 (A0A8T9EMJ1), HSO (A0A8T9EMC0)
- Homo sapiens (Human): AOC1 (P19801)
- Mus musculus (Mouse): Aoc1 (Q8JZQ5)
- Rattus norvegicus (Rat): Aoc1 (P36633)
- Sus scrofa (Pig): AOC1 (Q9TRC7)

This is EC 1.4.3.22, diamine oxidase.
Other names: amine oxidase; amine oxidase (copper-containing); CAO; copper amine oxidase; Cu-containing amine oxidase; diamino oxhydrase; histaminase; histamine deaminase; semicarbazide-sensitive amine oxidase; SSAO
Class: Oxidoreductases (EC 1.-.-.-) > Acting on the CH-NH2 group of donors (EC 1.4.-.-) > With oxygen as acceptor (EC 1.4.3.-)
Comments:
- A group of enzymes that oxidize diamines, such as histamine, and also some primary monoamines but have little or no activity toward secondary and tertiary amines.
- They are copper quinoproteins (2,4,5-trihydroxyphenylalanine quinone) and, like EC 1.4.3.21 but unlike EC 1.4.3.4, they are sensitive to inhibition by carbonyl-group reagents, such as semicarbazide.
- Formerly EC 1.4.3.6.
